LY 518674
Mus musculus, Comparative Toxicogenomics Database, MeSH C479889

LY 518674 results in increased expression of mRNA:
- Abca1, Nr1h3, Ppara, Ppard, Pparg (PMID 19201410)

LY 518674 results in increased expression of protein:
- Abca1 (PMID 19201410)

Interactions in context:
- LY 518674 promotes the reaction [APOA1 protein results in increased secretion of Lipids] (PMID 19201410)
- PPARA protein affects the reaction [LY 518674 promotes the reaction [APOA1 protein results in increased secretion of Lipids]] (PMID 19201410)
- NR1H3 protein affects the susceptibility to LY 518674 (PMID 19201410)
- PPARA protein affects the susceptibility to LY 518674 (PMID 19201410)
